MNXR105789: Y+LAT2 Utilized transport

Reaction: L-leucine [side 1] + L-threonine [side 2] + Na(+) [side 2] = L-leucine [side 2] + L-threonine [side 1] + Na(+) [side 1]
Mass and charge balanced. Transport between compartments.

The same reaction in each source database:
- BiGG r1876 (Y+LAT2 Utilized transport): Sodium [cytosol] + L-Threonine [cytosol] + L-Leucine [extracellular] = L-Leucine [cytosol] + Sodium [extracellular] + L-Threonine [extracellular]
- VMH r1876: Sodium [extracellular] + L-threonine [extracellular] + L-leucine [cytosol] => Sodium [cytosol] + L-threonine [cytosol] + L-leucine [extracellular]
